CASP5
Organism: Homo sapiens
Modification: cleavage
Protein name: Caspase-5

Substrates and sites (the sources may list a subunit or partner of the modifying enzyme):
GSDMD: Asp275 [SIGNOR; PMID 26375003]
MAX: Glu10 [HPRD; PMID 11535131]